Organism: Homo sapiens
Source: HGNC, mainclass

Members (4):
KCNMB1, KCNMB2, KCNMB3, KCNMB4

Category: Potassium calcium-activated channel subfamily M regulatory beta subunits